Equation: 2 L-arginine + 3 NADPH + 4 O2 + H(+) = 2 L-citrulline + 2 nitric oxide + 3 NADP(+) + 4 H2O
Left side:
- 2 x L-arginine [L-argininium(1+)]: CHEBI:32682; formula C6H15N4O2, charge 1; SMILES NC(=[NH2+])NCCC[C@H]([NH3+])C(=O)[O-]
- 3 x NADPH [NADPH(4−)]: CHEBI:57783; formula C21H26N7O17P3, charge -4; SMILES NC(=O)C1=CN([C@@H]2O[C@H](COP(=O)([O-])OP(=O)([O-])OC[C@H]3O[C@@H](n4cnc5c(N)ncnc54)[C@H](OP(=O)([O-])[O-])[C@@H]3O)[C@@H](O)[C@H]2O)C=CC1
- 4 x O2 [dioxygen]: CHEBI:15379; formula O2, charge 0; SMILES O=O
- H(+) [hydron]: CHEBI:15378; formula H, charge 1; SMILES [H+]
Right side:
- 2 x L-citrulline [L-citrulline zwitterion]: CHEBI:57743; formula C6H13N3O3, charge 0; SMILES NC(=O)NCCC[C@H]([NH3+])C(=O)[O-]
- 2 x nitric oxide: CHEBI:16480; formula NO, charge 0; SMILES [N]=O
- 3 x NADP(+) [NADP(3−)]: CHEBI:58349; formula C21H25N7O17P3, charge -3; SMILES NC(=O)c1ccc[n+]([C@@H]2O[C@H](COP(=O)([O-])OP(=O)([O-])OC[C@H]3O[C@@H](n4cnc5c(N)ncnc54)[C@H](OP(=O)([O-])[O-])[C@@H]3O)[C@@H](O)[C@H]2O)c1
- 4 x H2O [water]: CHEBI:15377; formula H2O, charge 0; SMILES O
Reaction SMILES (left to right): NC(=[NH2+])NCCC[C@H]([NH3+])C(=O)[O-].NC(=[NH2+])NCCC[C@H]([NH3+])C(=O)[O-].NC(=O)C1=CN([C@@H]2O[C@H](COP(=O)([O-])OP(=O)([O-])OC[C@H]3O[C@@H](N4C=NC5=C4N=CN=C5N)[C@H](OP(=O)([O-])[O-])[C@@H]3O)[C@@H](O)[C@H]2O)C=CC1.NC(=O)C1=CN([C@@H]2O[C@H](COP(=O)([O-])OP(=O)([O-])OC[C@H]3O[C@@H](N4C=NC5=C4N=CN=C5N)[C@H](OP(=O)([O-])[O-])[C@@H]3O)[C@@H](O)[C@H]2O)C=CC1.NC(=O)C1=CN([C@@H]2O[C@H](COP(=O)([O-])OP(=O)([O-])OC[C@H]3O[C@@H](N4C=NC5=C4N=CN=C5N)[C@H](OP(=O)([O-])[O-])[C@@H]3O)[C@@H](O)[C@H]2O)C=CC1.O=O.O=O.O=O.O=O.[H+]>>NC(=O)NCCC[C@H]([NH3+])C(=O)[O-].NC(=O)NCCC[C@H]([NH3+])C(=O)[O-].[N]=O.[N]=O.NC(=O)C1=CC=C[N+]([C@@H]2O[C@H](COP(=O)([O-])OP(=O)([O-])OC[C@H]3O[C@@H](N4C=NC5=C4N=CN=C5N)[C@H](OP(=O)([O-])[O-])[C@@H]3O)[C@@H](O)[C@H]2O)=C1.NC(=O)C1=CC=C[N+]([C@@H]2O[C@H](COP(=O)([O-])OP(=O)([O-])OC[C@H]3O[C@@H](N4C=NC5=C4N=CN=C5N)[C@H](OP(=O)([O-])[O-])[C@@H]3O)[C@@H](O)[C@H]2O)=C1.NC(=O)C1=CC=C[N+]([C@@H]2O[C@H](COP(=O)([O-])OP(=O)([O-])OC[C@H]3O[C@@H](N4C=NC5=C4N=CN=C5N)[C@H](OP(=O)([O-])[O-])[C@@H]3O)[C@@H](O)[C@H]2O)=C1.[H]O[H].[H]O[H].[H]O[H].[H]O[H]
Status: approved, chemically balanced.

Enzymes curated in Swiss-Prot (35 proteins, 22 organisms):
- Drosophila melanogaster (Fruit fly): Nos (Q27571; physiological direction left-to-right; experimental; PMID:7568075, PMID:12804606)
- Homo sapiens (Human): NOS3 (P29474; physiological direction left-to-right; experimental; PMID:1378832, PMID:35772285); NOS1 (P29475; physiological direction left-to-right; experimental; PMID:35772285); NOS2 (P35228; physiological direction left-to-right; experimental; PMID:35772285, PMID:7504305, PMID:7682706)
- Rattus norvegicus (Rat): Nos1 (P29476; physiological direction left-to-right; experimental; PMID:15548660, PMID:1712077); Nos2 (Q06518; physiological direction left-to-right; by similarity); Nos3 (Q62600; physiological direction left-to-right; by similarity)
- Anopheles stephensi (Indo-Pakistan malaria mosquito): (O61608)
- Arabidopsis thaliana (Mouse-ear cress): NOA1 (Q66GP9)
- Bombyx mori (Silk moth): NSL (B1B557); NOS (Q8T8C0)
- Bos taurus (Bovine): NOS3 (P29473; physiological direction left-to-right; by similarity); NOS2 (Q27995; physiological direction left-to-right; by similarity)
- Canis lupus familiaris (Dog) (Canis familiaris): NOS2 (O62699; physiological direction left-to-right; by similarity); NOS3 (Q9TUX8; physiological direction left-to-right; by similarity)
- Capra hircus (Goat): NOS2 (Q28314; physiological direction left-to-right; by similarity)
- Carassius auratus (Goldfish): nos2 (Q92037; physiological direction left-to-right; by similarity)
- Cavia porcellus (Guinea pig): NOS2 (O54705; physiological direction left-to-right; by similarity); NOS3 (P97270; physiological direction left-to-right; by similarity)
- Gallus gallus (Chicken): NOS2 (Q90703; physiological direction left-to-right; by similarity)
- Lymnaea stagnalis (Great pond snail) (Helix stagnalis): NOS (O61309)
- Macaca mulatta (Rhesus macaque): NOS2 (O46660; physiological direction left-to-right; by similarity)
- Mus musculus (Mouse): Nos2 (P29477; physiological direction left-to-right; by similarity); Nos3 (P70313; physiological direction left-to-right; by similarity); Nos1 (Q9Z0J4; physiological direction left-to-right; by similarity)
- Oncorhynchus mykiss (Rainbow trout) (Salmo gairdneri): nos2 (Q92091; physiological direction left-to-right; by similarity)
- Oryctolagus cuniculus (Rabbit): NOS2 (O19114; physiological direction left-to-right; by similarity); NOS1 (O19132; physiological direction left-to-right; by similarity)
- Oryza sativa subsp. japonica (Rice): Os02g0104700 (Q6YPG5)
- Ovis aries (Sheep): NOS3 (P79209; physiological direction left-to-right; by similarity); NOS1 (Q29498; physiological direction left-to-right; by similarity)
- Rhodnius prolixus (Triatomid bug): (Q26240)
- Squalus acanthias (Spiny dogfish): (Q9I9M2)
- Sus scrofa (Pig): NOS2 (P79290; physiological direction left-to-right; by similarity); NOS3 (Q28969; physiological direction left-to-right; by similarity)

Literature: PMID:19805284, PMID:11279231, PMID:18316370, PMID:1706713, PMID:17127770, PMID:21119059, PMID:11856757

Enzyme classification: EC 1.14.13.39, nitric-oxide synthase (NADPH)
Gene Ontology function: GO:0004517 nitric-oxide synthase activity
Cross-references: MetaCyc NITRIC-OXIDE-SYNTHASE-RXN; MetaCyc RXN-13568; KEGG R00557
Comment: Multi-step reaction: RHEA:24660 and RHEA:24664.
Rhea entry RHEA:19897.
